EC 1.1.99.32: L-sorbose 1-dehydrogenase

Other names: SDH
Class: Oxidoreductases (EC 1.-.-.-) > Acting on the CH-OH group of donors (EC 1.1.-.-) > With other acceptors (EC 1.1.99.-)
Reaction catalysed:
- L-sorbopyranose + A = 1-dehydro-L-sorbose + AH2
Rhea reactions: L-sorbopyranose + A = 1-dehydro-L-sorbose + AH2 (RHEA:24878)
Comments:
- The product, 1-dehydro-L-sorbose, is an intermediate in bacterial 2-keto-L-gulonic-acid formation.
- The activity of this membrane-bound enzyme is stimulated by Fe(III) or Co(2+) but is inhibited by Cu(2+).
- Highly specific for L-sorbose as other sugars, such as glucose, mannitol and sorbitol, are not substrates.
- Phenazine methosulfate and DCIP can act as artificial acceptors.
Cofactors recorded on its proteins: FAD (1)

Swiss-Prot proteins (1 in 1 organisms):
- Gluconobacter oxydans (Gluconobacter suboxydans): Q47944
